Curated chemical-gene interactions, Comparative Toxicogenomics Database
Organism: Homo sapiens

The compound results in decreased activity of protein:
- JAK3 (PMID 24106086)

Interactions in context:
- the compound inhibits the reaction [Vitamin K 3 results in increased phosphorylation of ELAVL1 protein] (PMID 24106086)
- the compound inhibits the reaction [sphingosine 1-phosphate results in increased expression of IL1B mRNA] (PMID 32401414)
- the compound inhibits the reaction [sphingosine 1-phosphate results in increased secretion of IL1B protein] (PMID 32401414)
- the compound inhibits the reaction [nickel sulfate results in increased secretion of IL27 mRNA] (PMID 30421605)
- the compound inhibits the reaction [sphingosine 1-phosphate results in increased phosphorylation of STAT3 protein] (PMID 32401414)

Effects on cell and tissue processes:
- the compound inhibits the reaction [nickel sulfate results in increased interleukin-27 production], in Monocytes, Dendritic Cells, Cells, Cultured (PMID 30421605)
- the compound inhibits the reaction [6-hydroxy-3-O-methylkaempferol 6-O-glucopyranoside promotes the reaction [Interferon alpha-2 results in increased positive regulation of receptor signaling pathway via JAK-STAT]], in Hep G2 Cells (PMID 29031523)
- the compound inhibits the reaction [Interferon alpha-2 results in increased positive regulation of receptor signaling pathway via JAK-STAT], in Hep G2 Cells (PMID 29031523)
- the compound inhibits the reaction [6-hydroxy-3-O-methylkaempferol 6-O-glucopyranoside promotes the reaction [Interferon alpha-2 results in increased positive regulation of type I interferon-mediated signaling pathway]], in Hep G2 Cells (PMID 29031523)
- the compound inhibits the reaction [Interferon alpha-2 results in increased positive regulation of type I interferon-mediated signaling pathway], in Hep G2 Cells (PMID 29031523)

Compound: Janus Kinase Inhibitors (MeSH D000075242)
